ELL3
Organism: Homo sapiens
Identifier: Q9HB65
Protein name: RNA polymerase II elongation factor ELL3

Regulation collected from pathway and interaction resources:
1. Signalling regulators without a cited paper, each activates ELL3: STK17A [Wang]
2. Binding partners, no direction known: EAF1 [HINT, HuRI, IntAct; PMID 21729782, 33961781, 32296183]; FTH1 [HPRD, SPIKE; PMID 16169070]

Intercellular roles and location: intracellular